DNA-6-Methyl-Amino-Purines (cpd26885) in ModelSEED biochemistry

formula C11H13N5O9P2R2, charge -2; SMILES *OP(=O)([O-])OC[C@H]1O[C@@H](n2cnc3c(NC)ncnc32)C[C@@H]1OP(=O)([O-])O*

Synonyms: DNA containing N6-methyladenine; DNA-Containing-N6-Methyladenine; a 6-methylaminopurine in DNA; a DNA 6-methylaminopurine; an N6-methyladenine in DNA

MetaCyc DNA-6-Methyl-Amino-Purines, DNA-Containing-N6-Methyladenine

Formed in:
- S-Adenosyl-L-methionine + DNA-Adenines <=> S-Adenosyl-homocysteine + H+ + DNA-6-Methyl-Amino-Purines (rxn17434, EC 2.1.1.72)
Consumed in:
- O2 + 2-Oxoglutarate + DNA-6-Methyl-Amino-Purines <=> CO2 + Succinate + Formaldehyde + DNA-Adenines (rxn47346, EC 1.14.11.51)